MNXR163822: 4-chloro-L-lysine,hydrogen-donor:oxygen oxidoreductase

Reaction: Reduced acceptor (MNXM1102419) + O2 (MNXM735438) + 4-chloro-L-lysine (MNXM747057) = formaldehyde (MNXM1364673) + L-2-amino-4-chloropent-4-enoate (MNXM4023) + NH4(+) (MNXM729302) + Acceptor (MNXM8975) + H2O (WATER)
Not balanced or not checked.
Compounds:
- Reduced acceptor (MNXM1102419; keggC:C00030)
- O2 (MNXM735438; chebi:15379), O2, charge 0, SMILES O=O
- 4-chloro-L-lysine (MNXM747057; chebi:143276), C6H14ClN2O2, charge 1, SMILES [NH3+]CCC(Cl)C[C@H]([NH3+])C(=O)[O-]
- formaldehyde (MNXM1364673; chebi:16842), CH2O, charge 0, SMILES [H]C([H])=O
- L-2-amino-4-chloropent-4-enoate (MNXM4023; chebi:57555), C5H8ClNO2, charge 0, SMILES C=C(Cl)C[C@H]([NH3+])C(=O)[O-]
- NH4(+) (MNXM729302; chebi:28938), H4N, charge 1, SMILES [H][N+]([H])([H])[H]
- Acceptor (MNXM8975; keggC:C00028)
- H2O (WATER; mnx:WATER), H2O, charge 0, SMILES [H]O[H]
EC numbers: 1.14.99.-

The same reaction in each source database:
- KEGG R12408 (4-chloro-L-lysine,hydrogen-donor:oxygen oxidoreductase): 4-Chloro-L-lysine + Reduced acceptor + Oxygen <=> 2-Amino-4-chloro-4-pentenoic acid + Acceptor + Formaldehyde + Ammonia + H2O
